Possible Homo sapiens genes, matched automatically to the figure's text: MSI2, HOXA9, MYC, IKZF2, PABPC1, EIF4G1, NUMB, TSPAN3
Possible Mus musculus genes, matched automatically to the figure's text: Msi2, Hoxa9, Myc, Ikzf2, Pabpc1, Eif4g1, Numb, Tspan3

Caption: a | Musashi 2 (MSI2) protein inhibits NUMB translation by binding directly to the 3′-untranslated region (UTR) of NUMB precursor-mRNA (pre-mRNA) and also competing with eukaryotic translation initiation factor 4 γ1 (eIF4G1) for binding to poly(A) binding protein cytoplasmic 1 (PABPC1). MSI2 also enhances the translation of crucial transcription factor genes such as Myc, IKAROS family zinc finger 2 (Ikzf2) and homeobox A9 (Hoxa9), by binding directly to the mRNA transcripts. The resulting NUMB inhibition and enhanced MYC, IKZF2 and HOXA9 protein expression promotes Notch signalling pathway activation and self-renewal programmes that are required for haematopoietic stem cell (HSC) maintenance and cancer stem cell (CSC) regeneration. b | MSI2 upregulation is observed in self-renewing normal HSCs and malignant progenitors (CSCs) of blast crisis chronic myeloid leukaemia (CML) and acute myeloid leukaemia (AML). In cooperation with BCR–ABL1 oncogene activation, which induces a chronic phase-like CML phenotype, MSI2 represents a second hit required to enhance CSC self-renewal capacity. Similar to the role for the MSI2–NUMB pathway in aggressive leukaemia, blocking MSI2 restores NUMB expression and inhibits CSC propagation, thus preventing leukaemic initiation in CML and AML. TSPAN3, tetraspanin-3.
Paper: RNA editing-dependent epitranscriptome diversity in cancer stem cells. Qingfei Jiang, et al. Nat Rev Cancer. ;17(6):381-392. PMC5665169, F3
Pathway figure: RNA editing-dependent epitranscriptome diversity in cancer stem cells
